YNCG0028W (SGD:S000006646)
GO-CAM causal activity model. Organism: Saccharomyces cerevisiae S288C.

Annotated activities:
- YNCG0028W acts in translational elongation [curator inference: PMID 9023104]
- YNCG0028W has triplet codon-amino acid adaptor activity [match to sequence model: PMID 9023104]
Other statements:
- YNCG0028W (located in cytosol) [curator inference: PMID 9023104]